Data on one enzyme class from the literature (BRENDA) (part 4 of 5)
Reaction: Hydrolysis of terminal, non-reducing (2->1)- and (2->6)-linked beta-D-fructofuranose residues in fructans

pH range:
- 3.5-7 (little fructanase activity at or above pH 7.0); Streptococcus mutans [Burne 1987]
- 4-6 (85% of maximal activity at both pH 4.0 and 6.0); Lactiplantibacillus pentosus [Paludan-Muller 2002]
- 4-6.5 (above and below rapid decrease of enzyme activity); Papiliotrema aurea [Sheng 2008]
- 4-6.5 (over 60% of maximal activity within this range); Helianthus tuberosus [Zhan 2018]
- 4-7 (pH 4.0: about 20% of maximal activity, pH 7.0: about 45% of maximal activity); Papiliotrema aurea [Gao 2007]
- 4-7 (pH 4.0: about 40% of maximal activity, pH 7.0: about 45% of maximal activity); Debaryomyces hansenii [Gao 2007]
- 4.5-8; Streptococcus salivarius [Takahashi 1985]
- 5-6 (isoform 1-FEH I shows more than 80% activity between pH 5.0 and 6.0); Helianthus tuberosus [Xu 2015]
- 5-6.2; Aspergillus ficuum [Mutanda 2009]
- 5-7 (pH 5.0: about 30% of maximal activity, pH 7.0: about 55% of maximal activity); Meyerozyma guilliermondii [Gao 2007]
- 5-7 (pH 5: about 30% of maximal activity, pH 7.0: about 50% of maximal activity, crude inulinase); Meyerozyma guilliermondii [Gong 2007]
- 5.5-7 (isoform 1-FEH II shows more than 50% activity between pH 5.5 and 7.0); Helianthus tuberosus [Xu 2015]

Temperature optimum:
- 25 °C; Lactiplantibacillus pentosus [Paludan-Muller 2002]
- 30 °C; Phleum pratense [Tamura 2011]
- 30 °C (assay at); Paenibacillus amylolyticus, Asparagus officinalis [Shi 2019, Ueno 2018]
- 30-40 °C (both isoforms w1 and w2); Triticum aestivum [Van Den Ende 2003]
- 35 °C; Helianthus tuberosus [Xu 2015]
- 35 °C (inulin); Cichorium intybus [De Roover 1999]
- 50 °C; Streptococcus salivarius, Kluyveromyces marxianus, Debaryomyces hansenii, Papiliotrema aurea, Aspergillus ficuum [Takahashi 1985, Singh 2007b, Gao 2007, Sheng 2008, Mutanda 2009]
- 50 °C (the optimal temperature for levan and Agave tequilana fructan hydrolysis is 50°C); Kluyveromyces marxianus [Arrizon 2011]
- 55 °C; Helianthus tuberosus [Zhan 2018]
- 55 °C (levan); Streptococcus mutans [Igarashi 1992]
- 55 °C (pH 4.6); Alternaria alternata [Hamdy 2002]
- 55 °C (pH 5.0); Penicillium sp. [Moriyama 2002]
- 55 °C (pH 5.5); Aspergillus niger [Zhang 2004]
- 55 °C (substrate: inulin, InuE:D' hybrid); Penicillium sp. [Moriyama 2007]
- 55 °C (the optimal temperature for inulin, Actilight and sucrose hydrolysis is 55°C); Kluyveromyces marxianus [Arrizon 2011]
- 60 °C; Meyerozyma guilliermondii, Penicillium janczewskii, Thermotoga maritima [Gao 2007, Pessoni 2007, Martinez 2014]
- 60 °C (crude inulinase); Meyerozyma guilliermondii [Gong 2007]
- 60 °C (enzyme retains 35.9% and 25.8% activities after 4 h at 50 and 55ºC, respectively); Aspergillus fumigatus [Gill 2004]
- 60 °C (substrate: inulin or sucrose, recombinant enzyme InuE); Penicillium sp. [Moriyama 2007]
- 60 °C (substrate: sucrose, InuE:D' hybrid); Penicillium sp. [Moriyama 2007]
- 65 °C; Bacillus sp. (in: Bacteria) [Uzunova 2001]

Temperature range:
- 15-35 °C (65% of maximal activity at 15°C, 70% of maximal activity at 35°C); Lactiplantibacillus pentosus [Paludan-Muller 2002]
- 20-55 °C (rapid inactivation at 60°C); Streptococcus salivarius [Takahashi 1985]
- 25-40 °C (isoform 1-FEH I shows more than 70% activity between 25 and 40°C); Helianthus tuberosus [Xu 2015]
- 30-40 °C (isoform 1-FEH II shows about 40% activity at 30°C, 100% activity at 35°C and about 75% activity at 40°C); Helianthus tuberosus [Xu 2015]
- 30-50 °C; Aspergillus ficuum [Mutanda 2009]
- 35-60 °C (over 50% of maximal activity within this range); Helianthus tuberosus [Zhan 2018]
- 35-70 °C; Papiliotrema aurea [Sheng 2008]
- 40-60 °C; Streptococcus mutans [Igarashi 1992]
- 40-65 °C (40°C: about 55% of maximal activity, 65°C: about 65% of maximal activity); Debaryomyces hansenii [Gao 2007]
- 40-65 °C (40°C: about 65% of maximal activity, 65°C: about 55% of maximal activity); Papiliotrema aurea [Gao 2007]
- 40-70 °C (40°C: about 70% of maximal activity 70°C: about 70% of maximal activity, crude inulinase); Meyerozyma guilliermondii [Gong 2007]
- 40-70 °C (40°C: about 70% of maximal activity, 70°C: about 70% of maximal activity); Meyerozyma guilliermondii [Gao 2007]

pI:
- 4.6-4.7 (isoelectric focusing); Aspergillus fumigatus [Gill 2004]
- 4.9 (analytical isoelectric focusing); Penicillium sp. [Moriyama 2002]
- 4.9 (both isoforms); Cichorium intybus [Van den Ende 2001]
- 4.9 (calculated from amino acid sequence); Arctium lappa [Ueno 2011]
- 4.9 (deduction from sequence of amino acid); Penicillium sp. [Moriyama 2002]
- 4.9 (isoform 1-FEH II, calculated from amino acid sequence); Helianthus tuberosus [Xu 2015]
- 5 (calculated from amino acid sequence); Phleum pratense [Tamura 2011]
- 5.12 (sequence calculation); Asparagus officinalis [Ueno 2018]
- 5.2; Triticum aestivum [Kawakami 2005]
- 5.2 (isoelectric focusing); Lolium perenne [Lothier 2007]
- 6.45 (sequence calculation); Helianthus tuberosus [Zhan 2018]
- 6.5; Cichorium intybus [Van den Ende 2000]
- 6.7 (isoform 1-FEH I, calculated from amino acid sequence); Helianthus tuberosus [Xu 2015]

pH stability:
- 3.5 (55% of maximal activity); Lactiplantibacillus pentosus [Paludan-Muller 2002]
- 4-5 (at 55ÂșC); Alternaria alternata [Hamdy 2002]
- 4-6.5 (rapid decrease of residual activity above and below, after treatment at pH 6.0 and 4°C for 2 h still 96.0% residual activity); Papiliotrema aurea [Sheng 2008]
- 4-9.5; Aspergillus fumigatus [Gill 2004]
- 4.5 (almost complete loss of activity at); Streptococcus salivarius [Takahashi 1985]
- 4.5-10 (30°C, 24 h, InuE:D', stable); Penicillium sp. [Moriyama 2007]
- 5-6 (50°C, 3 h, stable); Kluyveromyces marxianus [Singh 2007b]
- 5-7 (at 30ºC); Penicillium sp. [Moriyama 2002]
- 5.4 (stable for 60 min without decrease in activity, stable for 12 h with 96% residual activity, stable for 72 h with 63.8% residual activity); Aspergillus ficuum [Mutanda 2009]
- 5.5-7.5 (95-100% of maximal activity retained); Bacillus sp. (in: Bacteria) [Uzunova 2001]
- 5.5-9; Arctium lappa [Ueno 2011]
- 7 (37°C, 30 min); Streptococcus salivarius [Takahashi 1985]
- 7.5 (above pH 7.5 the isoforms are inactive); Triticum aestivum [Van Den Ende 2003]

Thermal stability:
- 15 °C (more than 70% of maximal activity at pH 5.8 after 24 h); Lactiplantibacillus pentosus [Paludan-Muller 2002]
- 25 °C (more than 70% of maximal activity at pH 5.8 after 24 h); Lactiplantibacillus pentosus [Paludan-Muller 2002]
- 37 °C (more than 70% of maximal activity at pH 5.8 after 24 h); Lactiplantibacillus pentosus [Paludan-Muller 2002]
- 37 °C (pH 7.0, 30 min); Streptococcus salivarius [Takahashi 1985]
- 4 °C (more than 70% of maximal activity at pH 5.8 after 24 h); Lactiplantibacillus pentosus [Paludan-Muller 2002]
- 4 °C (the activity of the enzyme remains relatively high even at 4°C, with up to 38% of its activity at 30°C); Phleum pratense [Tamura 2011]
- 4-50 °C (20% of the maximal activity is still detected at 4°C, 1-FEHa activity decreases strongly above 40°C and falls to 20% of ist maximal activity at 50°C); Lolium perenne [Lothier 2007]
- 40 °C (stable at temperatures up to 40°C); Arctium lappa [Ueno 2011]
- 40 °C (the enzyme shows 100%, 84.2%, 98.6%, 92.9% and 100% residual activity after 72 h at 40°C when using levan, inulin, Agave tequilana ructan, Actilight and sucrose as substrates, respectively); Kluyveromyces marxianus [Arrizon 2011]
- 45 °C (30 min, inulinase activity of InuE:D' is stable below); Penicillium sp. [Moriyama 2007]
- 50 °C (3 h, stable); Kluyveromyces marxianus [Singh 2007b]
- 50 °C (after 50ÂșC there is a gradual loss in activity, pH 4.6); Alternaria alternata [Hamdy 2002]
- 50 °C (stable for 60 min without decrease in activity, stable for 12 h with 96% residual activity, stable for 72 h with 63.8% residual activity); Aspergillus ficuum [Mutanda 2009]
- 50-70 °C (pH 5.0, enzyme remains stable up to 50ºC, but it loses activity at 70ºC); Penicillium sp. [Moriyama 2002]
- 60 °C (3 h, 50% loss of activity); Kluyveromyces marxianus [Singh 2007b]
- 60 °C (rapid inactivation); Streptococcus salivarius [Takahashi 1985]
- 60 °C (without inulin, 73% of maximal activity after heating for 60 min); Bacillus sp. (in: Bacteria) [Uzunova 2001]
- 60 °C (without inulin, 78% of maximal activity after heating for 15 min); Bacillus sp. (in: Bacteria) [Uzunova 2001]
- 60-80 °C (the recombinant immonbilized enzyme retains 88%, 77%, and 57% of its initial activity after preincubation for 10 days at temperatures of 60°C, 70°C, and 80°C, respectively. The soluble enzyme is inactivated at a higher rate, overview); Thermotoga maritima [Martinez 2014]
- 65 °C (above rapidly inactivating, after treatment at 65°C for 2 h still 86.0% residual activity, after treatment of 70°C for 2 h still 60.0% residual activity); Papiliotrema aurea [Sheng 2008]
- 65 °C (with inulin, 92% of maximal activity after heating for 60 min); Bacillus sp. (in: Bacteria) [Uzunova 2001]
- 65 °C (with inulin, 97% of maximal activity after heating for 15 min); Bacillus sp. (in: Bacteria) [Uzunova 2001]
- 65 °C (without inulin, 17% of maximal activity after heating for 60 min); Bacillus sp. (in: Bacteria) [Uzunova 2001]
- 65 °C (without inulin, 34% of maximal activity after heating for 15 min); Bacillus sp. (in: Bacteria) [Uzunova 2001]
- 70 °C (3 h, 85% loss of activity); Kluyveromyces marxianus [Singh 2007b]
- 70 °C (with inulin, 56% of maximal activity after heating for 60 min); Bacillus sp. (in: Bacteria) [Uzunova 2001]
- 70 °C (with inulin, 85% of maximal activity after heating for 15 min); Bacillus sp. (in: Bacteria) [Uzunova 2001]
- 70 °C (without inulin, 2% of maximal activity after heating for 60 min); Bacillus sp. (in: Bacteria) [Uzunova 2001]
- 70 °C (without inulin, 7% of maximal activity after heating for 15 min); Bacillus sp. (in: Bacteria) [Uzunova 2001]

Stability:
- freezing and thawing accelerates inactivation; Streptococcus salivarius [Takahashi 1985]

Storage:
- 10°C, 10 weeks, triggered by decrease in sucrose content; Allium cepa [Benkeblia 2005]
- 20°C, 10 weeks, triggered by decrease in sucrose content; Allium cepa [Benkeblia 2005]
- 4°C, 0.02 mg/ml, 20 mM phosphate buffer, pH 7.0, stable at least for several days, 90% loss of activity after 2 weeks; Streptococcus salivarius [Takahashi 1985]
- 50°C, pH 5.4, stable for 60 min without decrease in activity, after 12 h only 96% residual activity, after 72 h only 63.8% residual activity; Aspergillus ficuum [Mutanda 2009]
- 65°C, 2 h, 86% residual activity after treatment at 65°C, pH below 4.0 and above 6.5 results in rapid decrease in enzyme activity; Papiliotrema aurea [Sheng 2008]
- at either -15ÂșC or at 4ÂșC, 200 mM acetate buffer, pH 4.6, 2 weeks, 50% loss of activity; Alternaria alternata [Hamdy 2002]
- higher stability at -20°C than at 4°C; Streptococcus salivarius [Takahashi 1985]

Crystal structure:
- 2.35 A resolution, hanging drop vapour diffusion, structure determination by single anomalous dispersion method; Cichorium intybus [Verhaest 2005]
- enzyme-fructose-complex, 1.87 A resolution, single isomorphous replacement, 20% fructose solution; Aspergillus awamori [Nagem 2004]
- free enzyme, 1.5 A resolution, single isomorphous replacement, orthorhombic crystals, 0.5 M sodium iodide and flash-cooling to -173°C in stream of cold nitrogen; Aspergillus awamori [Nagem 2004]
- hanging-drop vapour diffusion method, crystallization of complexes between 1-FEH IIa with the substrate 1-kestose and the inhibitors sucrose, fructose and 2,5-dideoxy-2,5-imino-D-mannitol; Cichorium intybus [Verhaest 2007]
- mutant proteins are crystallized by hanging drop vapour diffusion method with 2.1 M sodium potassium phosphate and 0.1 M potassium phosphate, pH 7.0; Cichorium intybus [Verhaest 2007]
- X-ray diffraction study; Cichorium intybus [Verhaest 2004]

Cloning:
- a modified Bacillus subtilis levanase gene (sacC) in which the native bacterial signal sequence is replaced with a yeast alpha-factor domain is expressed in Saccharomyces cerevisiae strain AH22; Bacillus subtilis [Martel 2011]
- enzyme expression analysis of isozymes under different water conditions, overview; Triticum aestivum [Zhang 2009]
- expressed in Escherichia coli Top10 cells; Cichorium intybus [Verhaest 2007]
- expressed in Pichia pastoris; Cichorium intybus, Arabidopsis thaliana, Arctium lappa, Phleum pratense [Le Roy 2007a, Le Roy 2007b, Ueno 2011, Tamura 2011]
- expressed in Pichia pastoris strain X33; Lolium perenne [Lothier 2007]
- expressed in Pichia pastoris X-33 cells; Helianthus tuberosus [Xu 2015]
- expression in Escherichia coli; Actinomyces naeslundii, Streptococcus mutans [Norman 1995, Burne 1987, Burne 1992]
- expression in Pichia pastoris; Beta vulgaris, Aspergillus niger, Cichorium intybus [Van den Ende 2003, Zhang 2004, Le Roy 2007a]
- expression in potato tubers; Cichorium intybus [Van den Ende 2000]
- gene aoeh4a, DNA and amino acid sequence determination and analysis; Asparagus officinalis [Ueno 2018]
- gene aoeh4b, DNA and amino acid sequence determination and analysis, sequence comparisons and phylogenetic analysis, recombinant expression in Pichia pastoris; Asparagus officinalis [Ueno 2018]
- gene D31, real-time PCR quantitative expression analysis; Triticum aestivum [Meguro-Maoka 2016]
- gene FEH-III, DNA and amino acid sequence determination and analysis, FEH isozyme sequences comparisons, phylogenetic analysis, functional recombinant expression of His-tagged enzyme in Pichia pastoris strain X-33; Helianthus tuberosus [Zhan 2018]
- gene Lp6-FEHa, DNA and amino acid sequence determination and analysis, phylogenetic analysis, real-time quantitative PCR expression analysis, cloning in Escherichia coli, recombinant expression in Pichia pastoris strain X33, secretion of the protein to the culture medium; Lolium perenne [Lothier 2014]
- gene wfh-sm, real-time PCR quantitative expression analysis; Triticum aestivum [Meguro-Maoka 2016]
- heterologous expression in Pichia pastoris; Cichorium intybus, Triticum aestivum, Arabidopsis thaliana, Beta vulgaris [Verhaest 2005, Van Riet 2006, De Coninck 2005, Van den Ende 2004]
- heterologous expression in Pichia pastoris X-33; Triticum aestivum [Kawakami 2005]
- in Escherichia coli; Penicillium sp. [Moriyama 2002]
- recombinant expression of the C-terminally His-tagged extracellular enzyme in Pichia pastoris strain PpBfrA(4X), secretion to the culture medium, fed-batch fermentation; Thermotoga maritima [Martinez 2014]
- the enzyme gene promoter is highly expressed in etiolated leaves and cold-stored roots; Cichorium intybus [Michiels 2004]
- the internal region D' encoding the 157-amino-acid sequence in the Penicillium exoinulinase gene inuD cDNA is inserted into the site between the nucleotides 897 and 898 of the Aspergillus niger exoinulinase gene inuE cDNA. The resultant inuE:D' fusion is expressed in Pichia pastoris; Penicillium sp. [Moriyama 2007]

Purification:
- 4.2-fold purification, 21% yield; Aspergillus ficuum [Mutanda 2009]
- 7.2-fold purification, analyzed by SDS-PAGE, 2.44-fold increase of specific inulinase activity with 22.4% yield after DEAE sepharose fast flow anion exchange chromatography; Papiliotrema aurea [Sheng 2008]
- ammonium sulfate precipitation and Ni-NTA column chromatography; Helianthus tuberosus [Xu 2015]
- ammonium sulfate precipitation, ConA affinity-, ion exchange-chromatography, and gel filtration; Triticum aestivum [Van Riet 2006]
- by ammonium sulfate precipitation, DEAE-Sephacel column, Sephacryl S-200 column, concanavalin A-linked amino-activated silica column and Sepharose 6B column, 25fold; Aspergillus fumigatus [Gill 2004]
- by ammonium sulfate precipitation, Sephadex column and DEAE-cellulose column, 62fold; Alternaria alternata [Hamdy 2002]
- by ultrafiltration, DEAE-cellulofine column, Q-Sepharose column and Superdex column, 329fold; Penicillium sp. [Moriyama 2002]
- centrifugation, concentration and desaltation with 20 mM citrate-phosphate buffer pH 5.0 on Amicon Ultra-15 concentrator; Triticum aestivum [Kawakami 2005]
- DEAE-Sepharose CL-6B column chromatography, Toyopearl HW55S column chromatography, and Toyopearl HW55S column chromatography; Arctium lappa [Ueno 2011]
- native enzyme 700fold from roots by anion exchange chromatography, gel filtration step 1, hydrophobic interaction chromatography, and 2fold gel filtration step 2. Recombinant enzyme 99fold from Pichia pastoris by anion exchange chromatography and two different steps of gel filtration; Asparagus officinalis [Ueno 2018]
- native enzyme from roots; Asparagus officinalis [Ueno 2018]
- partial; Kluyveromyces marxianus [Singh 2007b]
- purification of recombinant inuE and inuE:D' fusion protein. The internal region D' encoding the 157-amino-acid sequence in the Penicillium exoinulinase gene inuD cDNA is inserted into the site between the nucleotides 897 and 898 of the Aspergillus niger exoinulinase gene inuE cDNA. The resultant inuE:D' fusion is expressed in Pichia pastoris and purified; Penicillium sp. [Moriyama 2007]
- recombinant enzyme, by ammonium sulfate precipitation and anion exchange column, 4.8fold; Aspergillus niger [Zhang 2004]
- recombinant extracellular enzyme from Pichia pastoris strain X33 from the culture supernatant; Lolium perenne [Lothier 2014]
- recombinant extracellular His-tagged enzyme from Pichia pastoris strain PpBfrA(4X) culture supernatant by nickel affinity chromatography; Thermotoga maritima [Martinez 2014]
- recombinant His-tagged enzyme from Pichia pastoris strain X-33 by nickel affinity chromatography and ultrafiltration; Helianthus tuberosus [Zhan 2018]
- Sephadex G-25; Triticum aestivum [Yang 2004]
- Sephadex G50 gel filtration; Lolium perenne [Lothier 2007]
- two independent isoforms 1-FEH IIa and 1-FEH IIb from leaves and roots; Cichorium intybus [Van den Ende 2001]
- two isoforms 1-FEH w1 and w2; Triticum aestivum [Van Den Ende 2003]
- ultrafiltration and Mono Q Sepharose column chromatography; Kluyveromyces marxianus [Arrizon 2011]
- ultrafiltration, 1.3fold; Bacillus sp. (in: Bacteria) [Uzunova 2001]

Application:
- fuel production; Penicillium sp. [Moriyama 2002]
- diagnostics (expression of 1-FEH w3 may be a good indicator to identify potential grain yield in wheat exposed to water deficits during grain filling, when linked to osmotic potential and green leaf retention); Triticum aestivum [Zhang 2009]
- food industry (a typical solution product consists of a mixture of fructose (155 g/l), glucose (155 g/l), sucrose (132 g/l) and fructooligosaccharides (50 g/l). The concentrations are suitable for applications in most food industries, in products such as sweets, candies, chocolates and yogurts. Besides, the prebiotic function of fructooligosaccharides as stimulants of the beneficial intestinal flora will give the product a functional and differentiated feature); Kluyveromyces marxianus [Santos 2007]
- food industry (diabetics); Aspergillus ficuum [Mutanda 2009]
- food industry (production of fuel ethanol and ultra-high fructose syrup); Papiliotrema aurea [Sheng 2008]
- nutrition (microbial production of pure beta-D-fructofuranose or fructose syrup); Aspergillus awamori [Kulminskaya 2003]
- nutrition (microbial production of ultra high fructose glucose syrups); Bacillus sp. (in: Bacteria) [Uzunova 2001]
- nutrition (production of fructose syrup); Penicillium sp. [Moriyama 2002]
- nutrition (production of ultra high fructose syrup); Aspergillus niger [Zhang 2004]
- synthesis (expression of bacterial levanase in yeast enables simultaneous saccharification and fermentation of grass juice to bioethanol); Bacillus subtilis [Martel 2011]
- synthesis (microbial production of high fructose syrup, alcohol, acetone and butanol); Alternaria alternata [Hamdy 2002]
- synthesis (the enzyme preparation is used to hydrolyze pure inulin and raw inulin from Asparagus racemosus for the preparation of a high-fructose syrup); Kluyveromyces marxianus [Singh 2007b]

Enzyme: EC 3.2.1.80: fructan beta-fructosidase.

References:
[Norman 1995] Norman, J.M.; Bunny, K.L.; Giffard, P.M. Characterization of levJ, a sucrase/fructanase-encoding gene from Actinomyces naeslundii T14V, and comparison of its product with other sucrose-cleaving enzymes (1995), Gene, 152, 93-98.
[Burne 1987] Burne, R.A.; Schilling, K.; Bowen, W.H.; Yasbin, R.E. Expression, purification, and characterization of an exo-beta-D-fructosidase of Streptococcus mutans (1987), J. Bacteriol., 169, 4507-4517.
[Takahashi 1985] Takahashi, N.; Mizuno, F.; Takamori, K. Purification and preliminary characterization of exo-beta-D-fructosidase in Streptococcus salivarius KTA-19 (1985), Infect. Immun., 47, 271-276.
[Igarashi 1992] Igarashi, T.; Yakamoto, A.; Goto, N. Characterization of an exo-beta-D-fructosidase from Streptococcus mutants ingbritt (1992), Microbiol. Immunol., 36, 643-647.
[Burne 1992] Burne, R.A.; Penders, J.E.C. Characterization of the Streptococcus mutans GS-5 fruA gene encoding exo-beta-D-fructosidase (1992), Infect. Immun., 60, 4621-4632.
[De Roover 1999] De Roover, J.; Van Laere, A.; De Winter, M.; Timmermanns, J.W.; Van den Ende, W. Purification and properties of a second fructan exohydrolase from the roots of Chicorium intybus (1999), Physiol. Plant., 106, 28-34.
[Verhaest 2004] Verhaest, M.; Van den Ende, W.; Yoshida, M.; Le Roy, K.; Peeraer, Y.; Sansen, S.; De Ranter, C.J.; Van Laere, A.; Rabijns, A. Crystallization and preliminary X-ray diffraction study of fructan 1-exohydrolase IIa from Cichorium intybus (2004), Acta Crystallogr. Sect. D, 60, 553-554.
[Gill 2004] Gill, P.K.; Manhas, R.K.; Singh, J.; Singh, P. Purification and characterization of an exoinulinase from Aspergillus fumigatus (2004), Appl. Biochem. Biotechnol., 117, 19-32.
[Kulminskaya 2003] Kulminskaya, A.A.; Arand, M.; Eneyskaya, E.V.; Ivanen, D.R.; Shabalin, K.A.; Shishlyannikov, S.M.; Saveliev, A.N.; Korneeva, O.S.; Neustroev, K.N. Biochemical characterization of Aspergillus awamori exoinulinase: substrate binding characteristics and regioselectivity of hydrolysis (2003), Biochim. Biophys. Acta, 1650, 22-29.
[Moriyama 2002] Moriyama, S.; Akimoto, H.; Suetsugu, N.; Kawasaki, S.; Nakamura, T.; Ohta, K. Purification and properties of an extracellular exoinulinase from Penicillium sp. strain TN-88 and sequence analysis of the encoding gene (2002), Biosci. Biotechnol. Biochem., 66, 1887-1896.
[Hamdy 2002] Hamdy, H.S. Purification and some important characters of extracellular inulinase of Alternaria alternata (Fr.) Keissler (2002), Indian J. Exp. Biol., 40, 1393-1398.
[Michiels 2004] Michiels, A.; Van Laere, A.; Van den Ende, W.; Tucker, M. Expression analysis of a chicory fructan 1-exohydrolase gene reveals complex regulation by cold (2004), J. Exp. Bot., 55, 1325-1333.
[Van den Ende 2000] Van den Ende, W.; Michiels, A.; De Roover, J.; Verhaert, P.; Van Laere, A. Cloning and functional analysis of chicory root fructan1-exohydrolase I (1-FEH I): a vacuolar enzyme derived from a cell-wall invertase ancestor? Mass fingerprint of the 1-FEH I enzyme (2000), Plant J., 24, 447-456.
[Van den Ende 2003] Van den Ende, W.; De Coninck, B.; Clerens, S.; Vergauwen, R.; Van Laere, A. Unexpected presence of fructan 6-exohydrolases (6-FEHs) in non-fructan plants: characterization, cloning, mass mapping and functional analysis of a novel 'cell-wall invertase-like' specific 6-FEH from sugar beet (Beta vulgaris L.) (2003), Plant J., 36, 697-710.
[Van den Ende 2001] Van den Ende, W.; Michiels, A.; Van Wonterghem, D.; Clerens, S.P.; De Roover, J.; Van Laere, A.J. Defoliation induces fructan 1-exohydrolase II in witloof chicory roots. Cloning and purification of two isoforms, fructan 1-exohydrolase IIa and fructan 1-exohydrolase IIb. Mass fingerprint of the fructan 1-exohydrolase II enzymes (2001), Plant Physiol., 126, 1186-1195.
[Van Den Ende 2003] Van Den Ende, W.; Clerens, S.; Vergauwen, R.; Van Riet, L.; Van Laere, A.; Yoshida, M.; Kawakami, A. Fructan 1-exohydrolases. beta-(2,1)-trimmers during graminan biosynthesis in stems of wheat? Purification, characterization, mass mapping, and cloning of two fructan 1-exohydrolase isoforms (2003), Plant Physiol., 131, 621-631.
[Zhang 2004] Zhang, L.; Zhao, C.; Zhu, D.; Ohta, Y.; Wang, Y. Purification and characterization of inulinase from Aspergillus niger AF10 expressed in Pichia pastoris (2004), Protein Expr. Purif., 35, 272-275.
[Paludan-Muller 2002] Paludan-Muller, C.; Gram, L.; Rattray, F.P. Purification and characterisation of an extracellular fructan beta-fructosidase from a Lactobacillus pentosus strain isolated from fermented fish (2002), Syst. Appl. Microbiol., 25, 13-20.
[Uzunova 2001] Uzunova, K.; Vassileva, A.; Kambourova, M.; Ivanova, V.; Spasova, D.; Mandeva, R.; Derekova, A.; Tonkova, A. Production and properties of a bacterial thermostable exo-inulinase (2001), Z. Naturforsch. C, 56, 1022-1028.
[Verhaest 2005] Verhaest, M.; Ende, W.V.; Roy, K.L.; De Ranter, C.J.; Laere, A.V.; Rabijns, A. X-ray diffraction structure of a plant glycosyl hydrolase family 32 protein: fructan 1-exohydrolase IIa of Cichorium intybus (2005), Plant J., 41, 400-411.
[Yang 2004] Yang, J.; Zhang, J.; Wang, Z.; Zhu, Q.; Liu, L. Activities of fructan- and sucrose-metabolizing enzymes in wheat stems subjected to water stress during grain filling (2004), Planta, 220, 331-343.
[Benkeblia 2005] Benkeblia, N.; Ueno, K.; Onodera, S.; Shiomi, N. Variation of fructooligosaccharides and their metabolizing enzymes in onion bulb (Allium cepa L. cv. Tenshin) during long-term storage (2005), J. Food Sci., 70, S208-S214.
[Kawakami 2005] Kawakami, A.; Yoshida, M.; Van den Ende, W. Molecular cloning and functional analysis of a novel 6&1-FEH from wheat (Triticum aestivum L.) preferentially degrading small graminans like bifurcose (2005), Gene, 358, 93-101.
[Van Riet 2006] Van Riet, L.; Nagaraj, V.; Van den Ende, W.; Clerens, S.; Wiemken, A.; van Laere, A. Purification, cloning and functional characterization of a fructan 6-exohydrolase from wheat (Triticum aestivum L.) (2006), J. Exp. Bot., 57, 213-223.
[Nagem 2004] Nagem, R.A.; Rojas, A.L.; Golubev, A.M.; Korneeva, O.S.; Eneyskaya, E.V.; Kulminskaya, A.A.; Neustroev, K.N.; Polikarpov, I. Crystal structure of exo-inulinase from Aspergillus awamori: the enzyme fold and structural determinants of substrate recognition (2004), J. Mol. Biol., 344, 471-480.
[De Coninck 2005] De Coninck, B.; Le Roy, K.; Francis, I.; Clerens, S.; Vergauwen, R.; Halliday, A.M.; Smith, S.M.; Van Laere, A.; van den Ende, W. Arabidopsis AtcwINV3 and 6 are not invertases but are fructan exohydrolases (FEHs) with different substrate specificities (2005), Plant Cell Environ., 28, 432-443.
[Van den Ende 2004] Van den Ende, W.; De Coninck, B.; Van Laere, A. Plant fructan exohydrolases: a role in signaling and defense? (2004), Trends Plant Sci., 9, 523-528.
[Santos 2007] Santos, A.M.; Maugeri, F. Synthesis of fructooligosaccharides from sucrose using inulinase from Kluyveromyces marxianus (2007), Food Technol. Biotechnol., 45, 181-186.
[Moriyama 2007] Moriyama, S.; Ohta, K. Functional characterization and evolutionary implication of the internal 157-amino-acid sequence of an exoinulinase from Penicillium sp. strain TN-88 (2007), J. Biosci. Bioeng., 103, 293-297.
[Lothier 2007] Lothier, J.; Lasseur, B.; Le Roy, K.; Van Laere, A.; Prudhomme, M.P.; Barre, P.; Van den Ende, W.; Morvan-Bertrand, A. Cloning, gene mapping, and functional analysis of a fructan 1-exohydrolase (1-FEH) from Lolium perenne implicated in fructan synthesis rather than in fructan mobilization (2007), J. Exp. Bot., 58, 1969-1983.
[Gong 2007] Gong, F.; Sheng, J.; Chi, Z.; Li, J. Inulinase production by a marine yeast Pichia guilliermondii and inulin hydrolysis by the crude inulinase (2007), J. Ind. Microbiol. Biotechnol., 34, 179-185.
[Singh 2007b] Singh, R.S.; Dhaliwal, R.; Puri, M. Partial purification and characterization of exoinulinase from Kluyveromyces marxianus YS-1 for preparation of high-fructose syrup (2007), J. Microbiol. Biotechnol., 17, 733-738.
[Gao 2007] Gao, L.; Chi, Z.; Sheng, J.; Wang, L.; Li, J.; Gong, F. Inulinase-producing marine yeasts: evaluation of their diversity and inulin hydrolysis by their crude enzymes (2007), Microb. Ecol., 54, 722-729.
[Pessoni 2007] Pessoni, R.A.; Braga, M.R.; Figueiredo-Ribeiro, R.d.e.C. Purification and properties of exo-inulinases from Penicillium janczewskii growing on distinct carbon sources (2007), Mycologia, 99, 493-503.
[Verhaest 2007] Verhaest, M.; Lammens, W.; Le Roy, K.; De Ranter, C.J.; Van Laere, A.; Rabijns, A.; Van den Ende, W. Insights into the fine architecture of the active site of chicory fructan 1-exohydrolase: 1-kestose as substrate vs sucrose as inhibitor (2007), New Phytol., 174, 90-100.
[Le Roy 2007a] Le Roy, K.; Verhaest, M.; Rabijns, A.; Clerens, S.; Van Laere, A.; Van den Ende, W. N-glycosylation affects substrate specificity of chicory fructan 1-exohydrolase: evidence for the presence of an inulin binding cleft (2007), New Phytol., 176, 317-324.
[Le Roy 2007b] Le Roy, K.; Lammens, W.; Verhaest, M.; De Coninck, B.; Rabijns, A.; Van Laere, A.; Van den Ende, W. Unraveling the difference between invertases and fructan exohydrolases: a single amino acid (Asp-239) substitution transforms Arabidopsis cell wall invertase1 into a fructan 1-exohydrolase (2007), Plant Physiol., 145, 616-625.
[Sheng 2008] Sheng, J.; Chi, Z.; Gong, F.; Li, J. Purification and Characterization of Extracellular Inulinase from a Marine Yeast Cryptococcus aureus G7a and Inulin Hydrolysis by the Purified Inulinase (2008), Appl. Biochem. Biotechnol., 144, 111-121.
[Mutanda 2009] Mutanda, T.; Wilhelmi, B.; Whiteley, C.G. Controlled production of fructose by an exoinulinase from Aspergillus ficuum (2009), Appl. Biochem. Biotechnol., 159, 65-77.
[Zhang 2009] Zhang, J.; Dell, B.; Conocono, E.; Waters, I.; Setter, T.; Appels, R. Water deficits in wheat: Fructan exohydrolase (1-FEH) mRNA expression and relationship to soluble carbohydrate concentrations in two varieties (2009), New Phytol., 181, 843-850.
[Martel 2011] Martel, C.M.; Parker, J.E.; Jackson, C.J.; Warrilow, A.G.; Rolley, N.; Greig, C.; Morris, S.M.; Donnison, I.S.; Kelly, D.E.; Kelly, S.L. Expression of bacterial levanase in yeast enables simultaneous saccharification and fermentation of grass juice to bioethanol (2011), Biores. Technol., 102, 1503-1508.
[Arrizon 2011] Arrizon, J.; Morel, S.; Gschaedler, A.; Monsan, P. Purification and substrate specificities of a fructanase from Kluyveromyces marxianus isolated from the fermentation process of Mezcal (2011), Biores. Technol., 102, 3298-3303.
[Ueno 2011] Ueno, K.; Ishiguro, Y.; Yoshida, M.; Onodera, S.; Shiomi, N. Cloning and functional characterization of a fructan 1-exohydrolase (1-FEH) in edible burdock (Arctium lappa L.) (2011), Chem. Cent. J., 5, 16.
[Tamura 2011] Tamura, K.I.; Sanada, Y.; Tase, K.; Komatsu, T.; Yoshida, M. Pp6-FEH1 encodes an enzyme for degradation of highly polymerized levan and is transcriptionally induced by defoliation in timothy (Phleum pratense L.) (2011), J. Exp. Bot., 62, 3421-3431.
[Martinez 2014] Martinez, D.; Cutino-Avila, B.; Perez, E.R.; Menendez, C.; Hernandez, L.; Del Monte-Martinez, A. A thermostable exo-beta-fructosidase immobilised through rational design (2014), Food Chem., 145, 826-831.
[Lothier 2014] Lothier, J.; Van Laere, A.; Prudhomme, M.P.; Van den Ende, W.; Morvan-Bertrand, A. Cloning and characterization of a novel fructan 6-exohydrolase strongly inhibited by sucrose in Lolium perenne (2014), Planta, 240, 629-643.
[Shi 2019] Shi, Q.; Hou, Y.; Xu, Y.; Moerkeberg Krogh, K.B.R.; Tenkanen, M. Enzymatic analysis of levan produced by lactic acid bacteria in fermented doughs (2019), Carbohydr. Polym., 208, 285-293 .
[Xu 2015] Xu, H.; Liang, M.; Xu, L.; Li, H.; Zhang, X.; Kang, J.; Zhao, Q.; Zhao, H. Cloning and functional characterization of two abiotic stress-responsive Jerusalem artichoke (Helianthus tuberosus) fructan 1-exohydrolases (1-FEHs) (2015), Plant Mol. Biol., 87, 81-98 .
[Zhan 2018] Zhan, W.; Jin, L.; Jiao, J.; Zhang, X.; Zhang, Y.; Zhao, H.; Liang, M. Expression and purification of plant fructan exohydrolases and their potential applications in fructose production (2018), Int. J. Biol. Macromol., 108, 9-17 .
[Ueno 2018] Ueno, K.; Sonoda, T.; Yoshida, M.; Shiomi, N.; Onodera, S. Purification, characterization, and functional analysis of a novel 6G&1-FEH mainly hydrolyzing neokestose from Asparagus (2018), J. Exp. Bot., 69, 4295-4308 .
[Meguro-Maoka 2016] Meguro-Maoka, A.; Yoshida, M. Analysis of seasonal expression levels of wheat fructan exohydrolase (FEH) genes regulating fructan metabolism involved in wintering ability (2016), J. Plant Physiol., 191, 54-62 .